# Modifying of condensin II subunits
KEGG network element N01499, Homo sapiens
Type: Reference

Definition:
PLK1,AURKB,CDK1 -- NCAPD3,NCAPG2,NCAPH2

Steps:
1) PLK1,AURKB,CDK1 binds NCAPD3,NCAPG2,NCAPH2.

Genes:
PLK1; polo like kinase 1 (GeneID 5347)
AURKB; aurora kinase B (GeneID 9212)
CDK1; cyclin dependent kinase 1 (GeneID 983)
NCAPD3; non-SMC condensin II complex subunit D3 (GeneID 23310)
NCAPG2; non-SMC condensin II complex subunit G2 (GeneID 54892)
NCAPH2; non-SMC condensin II complex subunit H2 (GeneID 29781)

Network maps:
Chromosome cohesion and segregation (nt06512)

References:
Piazza I et al. Condensin: crafting the chromosome landscape. Chromosoma 122:175-90 (2013) doi:10.1007/s00412-013-0405-1
